2',3'-cyclic-nucleotide 3'-phosphodiesterase
Rhea reaction RHEA:37211

Enzyme classification: EC 3.1.4.37, 2',3'-cyclic-nucleotide 3'-phosphodiesterase
Equation: 2',3'-cyclophospho-GMP + H2O = guanosine 2'-phosphate + H(+)
Left side:
- 2',3'-cyclophospho-GMP [2',3'-cyclic GMP(1−)]: CHEBI:60837; formula C10H11N5O7P, charge -1; SMILES Nc1nc2c(ncn2[C@@H]2O[C@H](CO)[C@H]3OP(=O)([O-])O[C@H]32)c(=O)[nH]1
- H2O [water]: CHEBI:15377; formula H2O, charge 0; SMILES O
Right side:
- guanosine 2'-phosphate [guanosine 2'-monophosphate(2−)]: CHEBI:74604; formula C10H12N5O8P, charge -2; SMILES Nc1nc2c(ncn2[C@@H]2O[C@H](CO)[C@@H](O)[C@H]2OP(=O)([O-])[O-])c(=O)[nH]1
- H(+) [hydron]: CHEBI:15378; formula H, charge 1; SMILES [H+]
Reaction SMILES (left to right): NC1=NC2=C(N=CN2[C@@H]2O[C@H](CO)[C@H]3OP(=O)([O-])O[C@H]32)C(=O)N1.[H]O[H]>>NC1=NC2=C(N=CN2[C@@H]2O[C@H](CO)[C@@H](O)[C@H]2OP(=O)([O-])[O-])C(=O)N1.[H+]
Status: approved, chemically balanced.
Gene Ontology function: GO:0004113 2',3'-cyclic-nucleotide 3'-phosphodiesterase activity
Cross-references: MetaCyc RXN-12058
Specific form of: a nucleoside 2',3'-cyclic phosphate + H2O = a nucleoside 2'-phosphate + H(+) (RHEA:14489)

Enzymes curated in Swiss-Prot (7 proteins, 7 organisms):
- Arabidopsis thaliana (Mouse-ear cress): At4g18930, Cyclic phosphodiesterase (O04147; physiological direction left-to-right; experimental; PMID:9148938)
- Rattus norvegicus (Rat): Cnp, Myelin protein CNP (P13233; physiological direction left-to-right; experimental; PMID:34330062)
- Saccharomyces cerevisiae (strain ATCC 204508 / S288c) (Baker's yeast): CPD1, 2',3'-cyclic-nucleotide 3'-phosphodiesterase (P53314; physiological direction left-to-right; experimental; PMID:10734185, PMID:7929175)
- Bos taurus (Bovine): CNP, Myelin protein CNP (P06623; physiological direction left-to-right; curator inference; PMID:6272743)
- Homo sapiens (Human): CNP, Myelin protein CNP (P09543; physiological direction left-to-right; by similarity)
- Mus musculus (Mouse): Cnp, Myelin protein CNP (P16330; physiological direction left-to-right; by similarity)
- Pongo abelii (Sumatran orangutan) (Pongo pygmaeus abelii): CNP, Myelin protein CNP (Q5RFD0; physiological direction left-to-right; by similarity)

Literature: PMID:7929175, PMID:10734185
